FAD-dependent catabolic D-arginine dehydrogenase, DauA (dauA, PA3863)

Organism: Pseudomonas aeruginosa PAO1
Location: Cytoplasmic
General function: oxidation-reduction process
Specific function: oxidoreductase activity